# Mapk14 (mitogen-activated protein kinase 14)

Organism: Mus musculus
Source: PhosphoSitePlus kinase-substrate dataset
Notation: residue and position, then seven residues on each side, with modifiable residues in lower case

Substrates (68):
- Ahnak (AHNAK nucleoprotein): S5555 KPRHRsNsFsDEREF (in vitro); S5566 EREFsAPstPtGtLE (in vitro); S4906 VPDVDIssPGINVEA (in vivo and in vitro)
- Akt1 (Akt serine/threonine kinase 1): S473 RPHFPQFsysAsGtA in Pkinase_C (in vivo); T308 KDGAtMKtFCGtPEy in Pkinase (in vivo)
- Aqp2 (aquaporin 2): S261 RQsVELHsPQsLPRG (in vivo)
- Ass1 (argininosuccinate synthetase 1): S219 DPAkAPNsPDVLEIE in Arginosuc_synth (in vitro)
- Atf2 (activating transcription factor 2): T51 sVIVADQtPtPtRFL (in vivo and in vitro, human kinase); T53 IVADQtPtPtRFLKN (in vivo and in vitro, human kinase); T51 sVIVADQtPtPtRFL (in vivo and in vitro); T53 IVADQtPtPtRFLKN (in vivo)
- Atg5 (autophagy related 5): T75 IWFEYEGtPLKWHYP (in vivo, human kinase); T75 IWFEYEGtPLKWHYP (in vitro)
- Bmf (BCL2 modifying factor): S74 DKATQtLsPAsPSQG in BMF (in vivo and in vitro, human kinase); S77 TQtLsPAsPSQGVML in BMF (in vivo and in vitro, human kinase); T72 QEDKATQtLsPAsPS in BMF (in vitro, human kinase)
- Btg2 (BTG anti-proliferation factor 2): S149 MLGRSsPsKNYVMAV (in vitro, human kinase)
- Cdkn1c (cyclin dependent kinase inhibitor 1C): T143 AEPTPPAtPAPASDL (in vivo and in vitro, human kinase)
- Cebpb (CCAAT/enhancer binding protein beta): T188 sSssPPGtPSPADAK (in vivo)
- Clic1 (chloride intracellular channel 1): S146 VLDNYLTsPLPEEVD in GST_C_2 (in vitro)
- Cryab (crystallin, alpha B): S59 PSFLRAPsWIDtGLS (in vivo, human kinase); S59 PSFLRAPsWIDtGLS (in vivo)
- Dlx5 (distal-less homeobox 5): S217 SDPMACNsPQSPAVW (in vivo and in vitro, human kinase); S34 MHHPSQEsPTLPESS in DLL_N (in vivo and in vitro, human kinase)
- Eif4ebp1 (eukaryotic translation initiation factor 4E binding protein 1): S64 FLMECRNsPVAKtPP in eIF_4EBP (in vivo, human kinase); T45 GGtLFsttPGGtRII in eIF_4EBP (in vitro, human kinase); T36 PPGDysttPGGtLFs in eIF_4EBP (in vivo and in vitro, human kinase)
- Elk1 (ETS transcription factor ELK1): S384 IHFWSTLsPIAPRsP (in vivo, human kinase)
- Foxo1 (forkhead box O1): S475 PPHNDIMsPVDPGVA in FOXO_KIX_bdg (in vivo and in vitro); S326 stISGRLsPIMtEQD (in vivo); S429 TYGQSSMsPLPQMPM in FOXO_KIX_bdg (in vitro); T557 NRLtPVKtPLQVPLS (in vitro); S413 PPNTSLNsPsPNYSK (in vitro); S467 KELLtsDsPPHNDIM in FOXO_KIX_bdg (in vivo and in vitro); S284 GQEGPGDsPGSQFSK (in vivo); S295 QFSKWPAsPGSHsND (in vivo)
- Gata3 (GATA binding protein 3): S308 IKPKRRLsAARRAGT (in vivo)
- Gsk3b (glycogen synthase kinase 3 beta): S389 ARIQAAAsPPANAtA (in vivo, human kinase)
- H3c1 (H3 clustered histone 1): S10 tkQTARkstGGkAPr in Histone (in vitro, human kinase)
- H3f3b (H3.3 histone B): S28 ATkAArksAPSTGGV in Histone (in vitro)
- Hnrnph1 (heterogeneous nuclear ribonucleoprotein H1): S104 LKHtGPNsPDtANDG (in vitro)
- Hnrnph2 (heterogeneous nuclear ribonucleoprotein H2): S104 LKHtGPNsPDtANDG (in vitro)
- Hspa5 (heat shock protein family A (Hsp70) member 5): T649 PPtGEEDtsEKDEL_ (in vivo and in vitro)
- Iws1 (IWS1, SUPT6 interacting protein): S183 EPPKPRIsDsEsEEL (in vivo and in vitro); S185 PKPRIsDsEsEELPK (in vivo and in vitro)
- Kcnd2 (potassium voltage-gated channel, Shal-related family, member 2): T607 IPtPPVttPEGDDRP (in vivo)
- Krt8 (keratin 8): S80 TVNQSLLsPLkLEVD in Keratin_2_head (in vivo); S438 sSYGGLTsPGFSYGM (in vivo)
- Map4 (microtubule-associated protein 4): S737 ATATARPsTLPARDV (in vivo, human kinase); S760 KVAEKRtsPsKPssA (in vivo, human kinase)
- Mapk14 (mitogen-activated protein kinase 14): T180 RHtDDEMtGyVAtRW in Pkinase (in vitro, human kinase); Y182 tDDEMtGyVAtRWYR in Pkinase (in vitro, human kinase); T180 RHtDDEMtGyVAtRW in Pkinase (in vitro); Y182 tDDEMtGyVAtRWYR in Pkinase (in vitro)
- Mapkapk2 (MAP kinase-activated protein kinase 2): T320 QsTKVPQtPLHtsRV (in vivo, human kinase)
- Mapkapk5 (MAP kinase-activated protein kinase 5): T182 VDQGDLMtPQFTPYY in Pkinase (in vitro, human kinase)
- Med17 (mediator complex subunit 17): T568 IGNASAItVASPSGD (in vitro, human kinase)
- Mef2d (myocyte enhancer factor 2D): S190 QPALQRNsVsPGLPQ (in vitro, human kinase); S121 EDKYRRAsEELDGLF in HJURP_C (in vitro, human kinase)
- Mitf (melanogenesis associated transcription factor): S307 IPSTGLCsPDLVNRI in DUF3371 (in vivo, human kinase); S307 IPSTGLCsPDLVNRI in DUF3371 (in vivo and in vitro)
- Mrtfa (myocardin related transcription factor A): S492 TGstPPVsPTPsERS (in vivo, human kinase); T488 KFGsTGstPPVsPTP (in vivo, human kinase); S487 VKFGsTGstPPVsPT (in vivo, human kinase)
- Mtres1 (mitochondrial transcription rescue factor 1): S106 KEADEEDsDEETsyP (in vitro); S116 ETsyPERsEQEEELE (in vitro)
- Myb (Myb proto-oncogene, transcription factor): T486 PLKMLPQtPSHAVED in Cmyb_C (in vivo)
- Myf6 (myogenic factor 6): S31 PLEVAEGsPLYPGSD in Basic (in vivo); S42 PGSDGTLsPCQDQMP in Basic (in vivo)
- Mzf1 (myeloid zinc finger 1): S336 EEVGGIFsPGFTLQM (in vitro, human kinase); S374 SLSGQIQsPTTEGGF (in vitro, human kinase); S354 TAEPDMMsPHLHVPW (in vitro, human kinase)
- Ncoa2 (nuclear receptor coactivator 2): S736 tVKQEPAsPKKKENA in DUF4927 (in vivo and in vitro, human kinase)
- Nfatc2 (nuclear factor of activated T cells, cytoplasmic, calcineurin dependent 2): S79 CNPLASLsGEPPGRF (in vitro)
- Nfatc4 (nuclear factor of activated T cells, cytoplasmic, calcineurin dependent 4): S170 GGAFFsPsPGSSSLS (in vitro, human kinase); S168 QGGGAFFsPsPGSSS (in vitro, human kinase); S170 GGAFFsPsPGSSSLS (in vivo); S168 QGGGAFFsPsPGSSS (in vivo)
- Nphs1 (nephrosis 1, nephrin): S1160 YYSMRDFsPQLPPTL (in vivo and in vitro, human kinase)
- Pgrmc1 (progesterone receptor membrane component 1): S181 GEEPtVysDDEEPKD (in vivo and in vitro)
- Prdx6 (peroxiredoxin 6): T93 INAyNGEtPTEkLPF in AhpC-TSA (in vivo and in vitro)
- Prkn (parkin RBR E3 ubiquitin protein ligase): S131 DTDSKRDsEAARGPV (in vivo)
- Ranbp2 (RAN binding protein 2): S2505 KNRPGyVsEEEEDDE in IR1-M (in vitro)
- Rarg (retinoic acid receptor, gamma): S68 EMVPSsPsPPPPPRV (in vivo); S66 SEEMVPSsPsPPPPP (in vivo)
- Rcan1 (regulator of calcineurin 1): T177 WKQVEDAtPVINYDL in Calcipressin (in vitro, human kinase); T206 LHAATDTtPSVVVHV in Calcipressin (in vitro, human kinase); S146 AQTLHIGsSHLAPPN in Calcipressin (in vitro, human kinase); S165 FLIsPPAsPPVGWKQ in Calcipressin (in vitro, human kinase); S161 PDKQFLIsPPAsPPV in Calcipressin (in vitro, human kinase)
- Ripor1 (RHO family interacting cell polarization regulator 1): S875 PGDRHTssPEVVAED (in vitro)
- Rora (RAR-related orphan receptor alpha): S100 CKGFFRRsQQSNATY in zf-C4 (in vivo, human kinase)
- Rps6ka5 (ribosomal protein S6 kinase A5): T764 LssNPLMtPDILGSS (in vitro, human kinase); T645 PDNQPLKtPCFTLHY in Pkinase (in vitro, human kinase)
- Runx2 (runt related transcription factor 2): S319 SYLSQMTsPSIHSTt (in vivo, human kinase); S107 PSTSRRFsPPSssLQ (in vivo, human kinase)
- Scn8a (sodium channel, voltage-gated, type VIII, alpha): S553 SLLSIPGsPFLSRHN in Na_trans_cytopl (in vitro, human kinase)
- Shc1 (src homology 2 domain-containing transforming protein C1): S36 TPPEELPsPSASSLG (in vitro, human kinase)
- Siah2 (siah E3 ubiquitin protein ligase 2): S29 PQtPHAPsPAAPPAA (in vitro, human kinase); T24 KQPPPPQtPHAPsPA (in vitro, human kinase)
- Smarcd3 (SWI/SNF related BAF chromatin remodeling complex subunit D3): T229 HLVEWHRtPTTQETD (in vivo, human kinase); T229 HLVEWHRtPTTQETD (in vitro)
- Sox2 (SRY (sex determining region Y)-box 2): S253 VksEASSsPPVVtSS (in vivo, human kinase)
- Sp7 (Sp7 transcription factor 7): S73 SSTNGLLsPAGsPPA (in vivo and in vitro, human kinase); S77 GLLsPAGsPPAPASG (in vivo and in vitro, human kinase); S73 SSTNGLLsPAGsPPA (in vivo and in vitro); S77 GLLsPAGsPPAPASG (in vivo and in vitro)
- Stat1 (signal transducer and activator of transcription 1): S727 tDNLLPMsPEEFDEM in STAT1_TAZ2bind (in vivo and in vitro, human kinase); S727 tDNLLPMsPEEFDEM in STAT1_TAZ2bind (in vivo)
- Stat3 (signal transducer and activator of transcription 3): S727 NtIDLPMsPRTLDSL (in vivo)
- Stat4 (signal transducer and activator of transcription 4): S722 PSDLLPMsPSAYAVL (in vivo and in vitro)
- Tbx2 (T-box 2): S336 PAREPPPsPSAAPsP in TBX (in vivo and in vitro, human kinase); S675 GPsRGALsPSGsAKE (in vivo and in vitro, human kinase); S623 ArPrLRFsPYQIPVT (in vivo and in vitro, human kinase)
- Tcf3 (transcription factor 3): S140 LSsPGPLsPSGIKSS (in vivo and in vitro)
- Tfeb (transcription factor EB): S400 LDFSHGLsFGGGGDE (in vivo and in vitro, human kinase)
- Trp53 (transformation related protein 53): S18 IsLELPLsQEtFsGL in P53_TAD (in vivo and in vitro)
- Ulk1 (unc-51 like kinase 1): S757 PVVFtVGsPPsGAtP (in vitro, human kinase); S504 GGRPYTPsPQVGTIP (in vitro, human kinase); S757 PVVFtVGsPPsGAtP (in vivo)
- Xbp1 (X-box binding protein 1): S61 RQRLTHLsPEEKALR in bZIP_1 (in vitro, human kinase); T48 AGSEASGtPQARKRQ (in vitro, human kinase); S61 RQRLTHLsPEEKALR in bZIP_1 (in vivo); T48 AGSEASGtPQARKRQ (in vivo)
- Zc3h10 (zinc finger CCCH type containing 10): S126 VAAGLGLsPADLPNG (in vivo)
